Deciphering UV-induced DNA Damage Responses to Prevent and Treat Skin Cancer
Deciphering UV-induced DNA Damage Responses to Prevent and Treat Skin Cancer. Jihoon W. Lee, et al. Photochem Photobiol. ;96(3):478-499. PMC7651136, F4

Cell cycle checkpoints elicited by UV-induced ATR activation. G1-S checkpoint: Following UV-induced DNA damage in G1 phase, activated ATR phosphorylates p53 at Ser15 and CHK1 at Ser345. Phospho-CHK1 inactivates CDC25A, preventing dephosphorylation of CDK2 and inducing G1 arrest. The p53-p21 pathway also inhibits CDK2. Intra-S checkpoint: UV activates the ATR-CHK1 pathway in S phase, decreasing the function of CDK. DNA replication origin firing requires phosphorylation of Treslin by CDK, and thus it is plausible that replication stress prevents origin firing via inhibiting Treslin phosphorylation. S-G2checkpoint: ATR senses ongoing DNA replication during unperturbed S phase, inhibiting CDK1 activity and preventing cell cycle progression to G2 phase. When DNA replication is completed, ATR activity is diminished, allowing CDK1 to phosphorylate FOXM1 for S-G2 transition. G2-M checkpoint: UV-induced ATR-CHK1 activation inhibits CDC25C and CDK1 activities, preventing G2-M transition. WEE1 phosphorylates and inhibits CDK1, also inducing G2 arrest.

Text mining of the figure suggests these Homo sapiens genes: ATM, CDC25A, CDK2, ATR, WEE1, CDC25C, CDK1, FOXM1
